ZDB-PUB-190422-16 cerebrospinal fluid contacting neuron morphogenesis
Organism: Danio rerio
Type: Gene Ontology causal activity model

Activities:
1. activity of crb1 [PMID 31002663]
   is causally upstream of or within step 2 (neuron projection morphogenesis) [PMID 31002663]

2. neuron projection morphogenesis
   occurs in: cerebrospinal fluid contacting neuron [PMID 31002663]

3. activity of espn [PMID 31002663]
   is causally upstream of or within step 4 (neuron projection morphogenesis) [PMID 31002663]

4. neuron projection morphogenesis
   occurs in: cerebrospinal fluid contacting neuron [PMID 31002663]

Gene products: crb1, espn